Immune cell activation
Key event 1818, AOP-Wiki

Level of organisation: Cellular
Upstream events: benzoquinone imine and acylglucuronide metabolites
Downstream events: IFNγ signaling

Part of:
- Immune mediated hepatitis (AOP 362, as key event)